EC 2.4.1.1: glycogen phosphorylase (BRENDA) (part 7 of 10)
Reaction: [(1->4)-alpha-D-glucosyl]n + phosphate = [(1->4)-alpha-D-glucosyl]n-1 + alpha-D-glucose 1-phosphate

Schmid, H.; Dolderer, B.; Thiess, U.; Verleysdonk, S.; Hamprecht, B. Renal expression of the brain and muscle isoforms of glycogen phosphorylase in different cell types (2008), Neurochem. Res., 33, 2575-2582.
Organisms: Rattus norvegicus
Source tissue: brain (at the protein level, but not at the mRNA level, the content of brain isoform of glycogen phosphorylase is similar in heart and brain. Muscle isoform of glycogen phosphorylase is more abundant in the heart than in the brain); heart (at the protein level, but not at the mRNA level, the content of brain isoform of glycogen phosphorylase is similar in heart and brain. MM is more abundant in the heart than in the brain. Muscle isoform of glycogen phosphorylase is more abundant in the heart than in the brain. The brain isoform is colocalized with the muscle isoform in cardiomyocytes. The muscle isoform is also detected in interstitial cells identified as fibroblasts); kidney (muscle isoenzyme and brain isoenzyme and their respective mRNAs are found in kidney homogenates. The brain isoenzyme is immunocytochemically detected in collecting ducts which are identified by the marker protein aquaporin-2. The muscle isoenzyme is localized exclusively in interstitial cells of cortex and outer medulla)
Names used: glycogen phosphorylase

Rothermel, A.; Weigel, W.; Pfeiffer-Guglielmi, B.; Hamprecht, B.; Robitzki, A.A. Immunocytochemical analysis of glycogen phosphorylase isozymes in the developing and adult retina of the domestic chicken (Gallus domesticus) (2008), Neurochem. Res., 33, 336-347.
Organisms: Gallus gallus
Protein: Q7ZZK3
Source tissue: retina (the glycogen phosphorylase isoform BB (brain), but not the glycogen phosphorylase MM isoform (muscle) is expressed in the chicken retina in neuronal and glial cells. Glycogen phosphorylase is expressed in various layers of the retina some of which, e.g., the photoreceptor inner segments, are known to be sites of high energy consumption. This suggests important roles of glycogen phosphorylase BB, and therefore glycogen, in early differentiation, spontaneous wave generation and in formation and stabilization of synapses)

Pfeiffer-Guglielmi, B.; Francke, M.; Roski, C.; Hanani, M.; Reichenbach, A.; Hamprecht, B. Immunohistochemical localization of glycogen phosphorylase isozymes in the rat gastrointestinal muscle layers and enteric nervous system (2009), Neurochem. Res., 34, 876-883.
Organisms: Rattus norvegicus
Protein: adult male and female Wistar rats
Source tissue: enteric nervous system (isoform BB (brain) is the predominant isozyme expressed in enteric glial cells and rare neurons of the myenteric and submucosal plexuses. Isoform MM (muscle) appears in cells which are, according to their location and morphology, probably interstitial cells of Cajal. Both glycogen phosphorylase isoforms are expressed in longitudinal and circular intestinal smooth muscle layers); glial cell (isoform BB (brain) is the predominant isozyme expressed in enteric glial cells); interstitial cell (isoform MM (muscle) appears in cells which are, according to their location and morphology, probably interstitial cells of Cajal); neuron (isoform BB (brain) is the predominant isozyme expressed in rare neurons of the myenteric and submucosal plexuses)
Names used: glycogen phosphorylase

Cristina Pacheco, M.; Miles, L.; Bove, K.E. False negative histochemical reaction for myophosphorylase activity in fulminant sepsis due to methicillin resistant Staphylococcus aureus (2007), Neuromuscul. Disord., 17, 983-985.
Organisms: Homo sapiens
Application: medicine (false negative histochemical reaction for myophosphorylase activity in fulminant sepsis due to methicillin resistant Staphylococcus aureus)
Names used: myophosphorylase

Satoh, H.; Shibahara, K.; Tokunaga, T.; Nishi, A.; Tasaki, M.; Hwang, S.K.; Okita, T.W.; Kaneko, N.; Fujita, N.; Yoshida, M.; Hosaka, Y.; Sato, A.; Utsumi, Y.; Ohdan, T.; Nakamura, Y. Mutation of the plastidial alpha-glucan phosphorylase gene in rice affects the synthesis and structure of starch in the endosperm (2008), Plant Cell, 20, 1833-1849.
Organisms: Oryza sativa
Protein: pho1 (B3IYE3)
Localisation: plastid
Source tissue: seed (loss of Pho1 causes smaller starch granules to accumulate and modifies the amylopectin structure. Pho1 plays a crucial role in starch biosynthesis in rice endosperm at low temperatures. One or more other factors can complement the function of Pho1 at high temperatures)
Subunits: x * 106000, SDS-PAGE
Molecular weight: 106000 Da (x * 106000, SDS-PAGE)
Names used: Pho1; plastidial phosphorylase

Li, J.; Lu, Y.; Su, X.; Li, F.; She, Z.; He, X.; Lin, Y. A norsesquiterpene lactone and a benzoic acid derivative from the leaves of Cyclocarya paliurus and their glucosidase and glycogen phosphorylase inhibiting activities (2008), Planta Med., 74, 287-289.
Organisms: Homo sapiens
Inhibitors (-): 2-amino-3,4-dihydroxy-5-methoxybenzoic acid; 3-methoxypterolactone; 4-hydroxy-3-methoxybenzoic acid; alpha-boswellic acid; beta-amyrin; beta-amyrone; beta-boswellic acid; beta-O-trans-caffeoyl-morolic acid; Caffeine; gallic acid; oleanolic acid; pterolactone
IC50: 0.0066 mM for Caffeine; 0.0068 mM for gallic acid; 0.0077 mM for 2-amino-3,4-dihydroxy-5-methoxybenzoic acid; 0.008 mM for oleanolic acid; 0.026 mM for beta-boswellic acid; 0.037 mM for alpha-boswellic acid; 0.044 mM for beta-O-trans-caffeoyl-morolic acid; 0.047 mM for beta-amyrin; 0.06 mM for beta-amyrone; 0.091 mM for 4-hydroxy-3-methoxybenzoic acid; 0.232 mM for pterolactone; 0.26 mM for 3-methoxypterolactone

Tiraidis, C.; Alexacou, K.M.; Zographos, S.E.; Leonidas, D.D.; Gimisis, T.; Oikonomakos, N.G. FR258900, a potential anti-hyperglycemic drug, binds at the allosteric site of glycogen phosphorylase (2007), Protein Sci., 16, 1773-1782.
Organisms: Oryctolagus cuniculus
Protein: PYGM (P00489)
Substrates and products: glycogen + glucose 1-phosphate -> glycogen + phosphate
Activators (+): AMP (physiological activator)
Inhibitors (-): FR258900 (the inhibitor binds at the allosteric activator site, where the physiological activator AMP binds. The contacts from FR258900 to glycogen phosphorylase are dominated by nonpolar van der Waals interactions with Gln71, Gln72, Phe196, and Val459 (from the symmetry-related subunit), and also by ionic interactions from the carboxylate groups to the three arginine residues (Arg242, Arg309, and Arg310) that form the allosteric phosphate-recognition subsite. The binding of FR258900 to the protein promotes conformational changes that stabilize an inactive T-state quaternary conformation of the enzyme)
Ki: 0.00046 mM for FR258900
IC50: 0.0003 mM for FR258900
Source tissue: muscle
Crystal structure: crystal structure of the cocrystallized rabbit muscle glycogen phosphorylase bFR258900 complex, 2.2 A resolution

Gregus, Z.; Nemeti, B. Glutathione-dependent reduction of arsenate by glycogen phosphorylase responsiveness to endogenous and xenobiotic inhibitors (2007), Toxicol. Sci., 100, 44-53.
Organisms: Oryctolagus cuniculus
Substrates and products: GPa reduces arsenate (As(V)) to the more toxic arsenite (As(III)) in a glutathione (GSH)-dependent fashion
Activators (+): AMP (activates)
Inhibitors (-): 1,4-dideoxy-1,4-imino-D-arabinitol (inhibits Pa-catalyzed As(V) reduction, inhibition of As(V) reduction is not influenced by glucose or AMP); ADP (at physiological levels diminishes GPa-catalyzed As(V) reduction); ATP (at physiological levels diminishes GPa-catalyzed As(V) reduction); BAY U6751 (inhibits Pa-catalyzed As(V) reduction, glucose enhances inhibitory effect of the inhibitor on As(V) reduction, AMP at high concentration alleviates the inhibition); CP320626 (inhibits Pa-catalyzed As(V) reduction, glucose enhances inhibitory effect of the inhibitor on As(V) reduction, AMP at high concentration alleviated the inhibition); glucose (above 5 mM, diminishes GPa-catalyzed As(V) reduction); NEM (inhibits GPa-catalyzed As(V) reduction); p-chloromercuribenzene sulfonate (inhibits GPa-catalyzed As(V) reduction); quercetin (inhibits Pa-catalyzed As(V) reduction, inhibition of As(V) reduction is not influenced by glucose or AMP)
Source tissue: muscle
Names used: glycogen phosphorylase-a; GPA

Sharov, V.S.; Galeva, N.A.; Dremina, E.S.; Williams, T.D.; Schoeneich, C. Inactivation of rabbit muscle glycogen phosphorylase b by peroxynitrite revisited: does the nitration of Tyr613 in the allosteric inhibition site control enzymatic function? (2009), Arch. Biochem. Biophys., 484, 155-166.
Organisms: Oryctolagus cuniculus
Protein: PYGM (P00489) (glycogen phosphorylase b)
Inhibitors (-): peroxynitrite (1 mM, almost complete inactivation. After the exposure to 1 mM peroxynitrite, the molar content of Cys residues decreases from 8.63 to 3.43 and 4.24 in the absence and in the presence of bicarbonate, respectively. The addition of 1 mM DTT in 10 min after peroxynitrite treatment does not significantly reverse loss of either activity or molar content of DTNB-reactive Cys residues. No involvement of Tyr613 nitration in the control of enzymatic function. The enzymatic activity does not directly correlate with the protein nitration levels)
Source tissue: muscle
Subunits: x * 97000, SDS-PAGE
Molecular weight: 97000 Da (x * 97000, SDS-PAGE)

Mizanur, R.M.; Griffin, A.K.; Pohl, N.L. Recombinant production and biochemical characterization of a hyperthermostable alpha-glucan/maltodextrin phosphorylase from Pyrococcus furiosus (2008), Archaea, 2, 169-176.
Organisms: Pyrococcus furiosus
Protein: PF1535 (Q8U0Q0)
Reaction and mechanism: [(1->4)-alpha-D-glucosyl]n + phosphate = [(1->4)-alpha-D-glucosyl]n-1 + alpha-D-glucose 1-phosphate (sequential bi-bi mechanism); [(1->4)-alpha-D-glucosyl]n + phosphate = [(1->4)-alpha-D-glucosyl]n-1 + alpha-D-glucose 1-phosphate (sequential bi-bi catalytic mechanism)
Substrates and products: glycogen + alpha-D-glucose 1-phosphate <=> glycogen + phosphate (75% of the activity with maltose, 64% of the activity with maltoheptaose); glycogen + phosphate <=> ? + alpha-D-glucose 1-phosphate; maltoheptaose + alpha-D-glucose 1-phosphate <=> maltooctaose + phosphate (80% of the activity with maltose); maltoheptaose + phosphate <=> maltohexaose + alpha-D-glucose 1-phosphate; maltoheptaose + phosphate <=> maltohexaose + alpha-D-glucose 1-phosphate (35% of the activity with maltoheptaose); maltohexaose + alpha-D-glucose 1-phosphate <=> maltoheptaose + phosphate (82% of the activity with maltose); maltohexaose + phosphate <=> maltopentaose + alpha-D-glucose 1-phosphate; maltohexaose + phosphate <=> maltopentaose + alpha-D-glucose 1-phosphate (85% of the activity with maltoheptaose); maltopentaose + alpha-D-glucose 1-phosphate <=> maltohexaose + phosphate (86% of the activity with maltose); maltopentaose + phosphate <=> maltotetraose + alpha-D-glucose 1-phosphate; maltopentaose + phosphate <=> maltotetraose + alpha-D-glucose 1-phosphate (78% of the activity with maltoheptaose); maltose + alpha-D-glucose 1-phosphate <=> maltotriose + phosphate; maltotetraose + alpha-D-glucose 1-phosphate <=> maltopentaose + phosphate (90% of the activity with maltose); maltotetraose + phosphate <=> maltotriose + alpha-D-glucose 1-phosphate; maltotetraose + phosphate <=> maltotriose + alpha-D-glucose 1-phosphate (61% of the activity with maltoheptaose); maltotriose + alpha-D-glucose 1-phosphate <=> maltotetraose + phosphate (95% of the activity with maltose); maltotriose + phosphate <=> maltose + alpha-D-glucose 1-phosphate; maltotriose + phosphate <=> maltose + alpha-D-glucose 1-phosphate (35% of the activity with maltoheptaose); starch + phosphate <=> ? + alpha-D-glucose 1-phosphate; [(1->4)-alpha-D-glucosyl]n + phosphate -> [(1->4)-alpha-D-glucosyl]n-1 + alpha-D-glucose 1-phosphate (broad substrate specificity in both the synthesis and degradation of maltooligosaccharides In the synthetic direction of the enzymatic reaction, the lowest oligosaccharide required for the chain elongation is maltose. In the degradative direction the archaeal enzyme can produce D-glucose-1-phosphate from maltotriose or longer maltooligosaccharides including both glycogen and starch)
KM: 31 mM for phosphate (80°C, pH 6.5); 31 mM for phosphate (pH 6.8, 80°C); 70 mM for maltotriose (80°C, pH 6.5, direction of glucose 1-phosphate synthesis); 70 mM for maltotriose (pH 6.8, 80°C)
Specific activity: 31 µmol/min/mg (80°C, pH 6.5, substrate glycogen); 52 µmol/min/mg (80°C, pH 6.5, substrate maltoheptaose)
Subunits: x * 98000, SDS-PAGE
Molecular weight: 98000 Da (mass spectrometry); 98000 Da (x * 98000, SDS-PAGE)
pH optimum: 6.5-7
Temperature optimum: 80 °C
Thermal stability: 80 °C (Tris-HCl buffer, 24 h, no loss of activity); 80 °C (retains its complete activity after 24 h at 80°C in Tris-HCl buffer)
Cloning: expression in Escherichia coli
Names used: alpha-glucan/maltodextrin phosphorylase; PF1535 (locus name)

Anderka, O.; Loenze, P.; Klabunde, T.; Dreyer, M.K.; Defossa, E.; Wendt, K.U.; Schmoll, D. Thermodynamic characterization of allosteric glycogen phosphorylase inhibitors (2008), Biochemistry, 47, 4683-4691.
Organisms: Homo sapiens, Oryctolagus cuniculus
Protein: PYGL (P06737) [Homo sapiens]
Inhibitors (-): 1-(2-carboxyphenyl)-6-[(2-chloro-4,6-difluorophenyl)amino]-4-oxo-1,2,3,4-tetrahydroquinoline-3-carboxylic acid (i.e. AVE9423. Inhibitor fully exploits the volume of the binding pocket and show pronounced binding entropy) [Homo sapiens]; 1-(2-carboxyphenyl)-6-[(2-chloro-4,6-difluorophenyl)amino]-4-oxo-1,2,3,4-tetrahydroquinoline-3-carboxylic acid [Oryctolagus cuniculus]; 1-[2-([[(2-chloro-4,5-difluorophenyl)carbonyl]carbamoyl]amino)-4-fluorophenyl]piperidine-4-carboxylic acid (i.e. AVE2865. Inhibitor fully exploits the volume of the binding pocket and show pronounced binding entropy) [Homo sapiens]; 1-[2-([[(2-chloro-4,5-difluorophenyl)carbonyl]carbamoyl]amino)-4-fluorophenyl]piperidine-4-carboxylic acid [Oryctolagus cuniculus]; 4-([[(2-chloro-4,5-difluorophenyl)carbonyl]carbamoyl]amino)-3-(trifluoromethoxy)benzoic acid (i.e. AVE5688, binding to enzyme is exclusively enthalpic) [Homo sapiens]; 4-([[(2-chloro-4,5-difluorophenyl)carbonyl]carbamoyl]amino)-3-(trifluoromethoxy)benzoic acid [Oryctolagus cuniculus]
IC50: 0.000014 mM for 1-[2-([[(2-chloro-4,5-difluorophenyl)carbonyl]carbamoyl]amino)-4-fluorophenyl]piperidine-4-carboxylic acid (phosphorylase a, pH 7.4, 25°C) [Oryctolagus cuniculus]; 0.000024 mM for 1-[2-([[(2-chloro-4,5-difluorophenyl)carbonyl]carbamoyl]amino)-4-fluorophenyl]piperidine-4-carboxylic acid (phosphorylase b, pH 7.4, 25°C) [Oryctolagus cuniculus]; 0.000044 mM for 1-(2-carboxyphenyl)-6-[(2-chloro-4,6-difluorophenyl)amino]-4-oxo-1,2,3,4-tetrahydroquinoline-3-carboxylic acid (phosphorylase a, pH 7.4, 25°C) [Oryctolagus cuniculus]; 0.000059 mM for 1-(2-carboxyphenyl)-6-[(2-chloro-4,6-difluorophenyl)amino]-4-oxo-1,2,3,4-tetrahydroquinoline-3-carboxylic acid (phosphorylase b, pH 7.4, 25°C) [Oryctolagus cuniculus]; 0.00043 mM for 4-([[(2-chloro-4,5-difluorophenyl)carbonyl]carbamoyl]amino)-3-(trifluoromethoxy)benzoic acid (phosphorylase a, pH 7.4, 25°C) [Oryctolagus cuniculus]; 0.000915 mM for 4-([[(2-chloro-4,5-difluorophenyl)carbonyl]carbamoyl]amino)-3-(trifluoromethoxy)benzoic acid (phosphorylase b, pH 7.4, 25°C) [Oryctolagus cuniculus]
Source tissue: commercial preparation (isoforms phosphorylase a and b) [Oryctolagus cuniculus, Homo sapiens]; muscle [Oryctolagus cuniculus, Homo sapiens]
Crystal structure: in complex with inhibitors 4-([[(2-chloro-4,5-difluorophenyl)carbonyl]carbamoyl]amino)-3-(trifluoromethoxy)benzoic acid, 1-[2-([[(2-chloro-4,5-difluorophenyl)carbonyl]carbamoyl]amino)-4-fluorophenyl]piperidine-4-carboxylic acid, and 1-(2-carboxyphenyl)-6-[(2-chloro-4,6-difluorophenyl)amino]-4-oxo-1,2,3,4-tetrahydroquinoline-3-carboxylic acid. Binding to inhibitor 4-([[(2-chloro-4,5-difluorophenyl)carbonyl]carbamoyl]amino)-3-(trifluoromethoxy)benzoic acid is exclusively enthalpic. The inhibitors 1-[2-([[(2-chloro-4,5-difluorophenyl)carbonyl]carbamoyl]amino)-4-fluorophenyl]piperidine-4-carboxylic acid, and 1-(2-carboxyphenyl)-6-[(2-chloro-4,6-difluorophenyl)amino]-4-oxo-1,2,3,4-tetrahydroquinoline-3-carboxylic acid fully exploit the volume of the binding pocket and show pronounced binding entropy [Homo sapiens]

Chebotareva, N.A.; Meremyanin, A.V.; Makeeva, V.F.; Eronina, T.B.; Kurganov, B.I. Glycogen phosphorylase b and phosphorylase kinase binding to glycogen under molecular crowding conditions. Inhibitory effect of FAD (2009), Biochemistry, 74, 562-568.
Organisms: Oryctolagus cuniculus
Protein: glycogen phosphorylase b
Function: physiological function (molecular crowding by 1 M trimethylamine N-oxide stimulates phosphorylase b and phosphorylase kinase combined binding on glycogen particles. Phosphorylase kinase binding to glycogen particles containing adsorbed phosphorylase shows a two-stage character. At the initial stage, limited size particles with hydrodynamic radius of about 220 nm are formed, whereas the second stage is accompanied by linear growth of hydrodynamic radius. Flavin adenine dinucleotide selectively inhibits phosphorylase kinase binding at the second stage, while its binding in the second stage does not involve phosphorylase b)
Source tissue: skeletal muscle

Mueller, M.; Takemasa, R.; Schwarz, A.; Atomi, H.; Nidetzky, B. "Short-chain" alpha-1,4-glucan phosphorylase having a truncated N-terminal domain: functional expression and characterization of the enzyme from Sulfolobus solfataricus (2009), Biochim. Biophys. Acta, 1794, 1709-1714.
Organisms: Saccharolobus solfataricus
Substrates and products: (maltodextrin)n + phosphate -> (maltodextrin)n-1 + alpha-D-glucose 1-phosphate; maltopentaose + phosphate -> maltotetraose + alpha-D-glucose 1-phosphate; maltotetraose + phosphate -> maltotriose + alpha-D-glucose 1-phosphate (50% of the activity with maltopentaose); no substrate in direction of glucose 1-phosphate synthesis: pullulan, maltotriose; starch + alpha-D-glucose 1-phosphate -> starch + phosphate
KM: 4 mM for phosphate (70°C, pH 7.0)
kcat: 2.1 s-1 for phosphate (70°C, pH 7.0)
Specific activity: 2 µmol/min/mg (similar specific activity for substrates maltodextrin, maltopentaose and starch, 70°C, pH 7.0)
Subunits: x * 55000, SDS-PAGE
Molecular weight: 55000 Da (x * 55000, SDS-PAGE); 69000 Da (gel filtration, recombinant protein)
Cloning: heterologous gene expression of enzyme harboring Strep-Tag II fused to the C-terminal Tyr-465 of the enzyme, in Thermococcus kodakaraensis

Zhu, P.; Bi, Y.; Xu, J.; Li, Z.; Liu, J.; Zhang, L.; Ye, W.; Wu, X. Terpenoids. III: Synthesis and biological evaluation of 23-hydroxybetulinic acid derivatives as novel inhibitors of glycogen phosphorylase (2009), Bioorg. Med. Chem. Lett., 19, 6966-6969.
Organisms: Oryctolagus cuniculus
Protein: phosphorylase a
Inhibitors (-): (3beta)-28-[(3-aminopropyl)amino]-28-oxolup-20(29)-ene-3,23-diyl diacetate; (3beta)-28-[(6-aminohexyl)amino]-28-oxolup-20(29)-ene-3,23-diyl diacetate; (3beta)-N-(6-aminohexyl)-3,23-dihydroxylup-20(29)-en-28-amide; 2,2',2''-tris[(2E)-4-hydroxybut-2-en-1-yl] 1,1',1''-(3b,5x,9x,13x,18x)-lup-20(29)-ene-3,23,28-triyl triethanedioate
IC50: 0.0035 mM for (3beta)-28-[(6-aminohexyl)amino]-28-oxolup-20(29)-ene-3,23-diyl diacetate; 0.0102 mM for (3beta)-N-(6-aminohexyl)-3,23-dihydroxylup-20(29)-en-28-amide; 0.0152 mM for (3beta)-28-[(3-aminopropyl)amino]-28-oxolup-20(29)-ene-3,23-diyl diacetate; 0.0191 mM for 2,2',2''-tris[(2E)-4-hydroxybut-2-en-1-yl] 1,1',1''-(3b,5x,9x,13x,18x)-lup-20(29)-ene-3,23,28-triyl triethanedioate
Source tissue: muscle

Sparks, S.M.; Banker, P.; Bickett, D.M.; Carter, H.L.; Clancy, D.C.; Dickerson, S.H.; Dwornik, K.A.; Garrido, D.M.; Golden, P.L.; Nolte, R.T.; Peat, A.J.; Sheckler, L.R.; Tavares, F.X.; Thomson, S.A.; Wang, L.; Weiel, J.E. Anthranilimide-based glycogen phosphorylase inhibitors for the treatment of type 2 diabetes: 1. Identification of 1-amino-1-cycloalkyl carboxylic acid headgroups (2009), Bioorg. Med. Chem. Lett., 19, 976-980.
Organisms: Homo sapiens
Protein: PYGL (P06737) (phosphorylase a)
Inhibitors (-): (2S)-2-[[(3-[[(2,4,6-trimethylphenyl)carbamoyl]amino]naphthalen-2-yl)carbonyl]amino]heptanoic acid; N-[(3-[[(2,4,6-trimethylphenyl)carbamoyl]amino]naphthalen-2-yl)carbonyl]-L-norleucine (potent in vitro inhibition, low potential for P450 inhibition, and good pharmacokinetic properties); O-(1-methylcyclopentyl)-N-[(3-[[(2,4,6-trimethylphenyl)carbamoyl]amino]naphthalen-2-yl)carbonyl]-L-allothreonine; O-tert-butyl-N-[(3-[[(2,4,6-trimethylphenyl)carbamoyl]amino]naphthalen-2-yl)carbonyl]-L-allothreonine (potent in vitro inhibition, low potential for P450 inhibition, and good pharmacokinetic properties); O-tert-butyl-N-[(3-[[(2,4,6-trimethylphenyl)carbamoyl]amino]naphthalen-2-yl)carbonyl]-L-serine (potent in vitro inhibition, low potential for P450 inhibition, and good pharmacokinetic properties)
IC50: 0.000006 mM for O-(1-methylcyclopentyl)-N-[(3-[[(2,4,6-trimethylphenyl)carbamoyl]amino]naphthalen-2-yl)carbonyl]-L-allothreonine; 0.000007 mM for O-tert-butyl-N-[(3-[[(2,4,6-trimethylphenyl)carbamoyl]amino]naphthalen-2-yl)carbonyl]-L-allothreonine; 0.000009 mM for (2S)-2-[[(3-[[(2,4,6-trimethylphenyl)carbamoyl]amino]naphthalen-2-yl)carbonyl]amino]heptanoic acid; 0.000023 mM for N-[(3-[[(2,4,6-trimethylphenyl)carbamoyl]amino]naphthalen-2-yl)carbonyl]-L-norleucine; 0.000044 mM for O-tert-butyl-N-[(3-[[(2,4,6-trimethylphenyl)carbamoyl]amino]naphthalen-2-yl)carbonyl]-L-serine
Source tissue: liver

Sparks, S.M.; Banker, P.; Bickett, D.M.; Clancy, D.C.; Dickerson, S.H.; Garrido, D.M.; Golden, P.L.; Peat, A.J.; Sheckler, L.R.; Tavares, F.X.; Thomson, S.A.; Weiel, J.E. Anthranilimide-based glycogen phosphorylase inhibitors for the treatment of Type 2 diabetes: 2. Optimization of serine and threonine ether amino acid residues (2009), Bioorg. Med. Chem. Lett., 19, 981-985.
Organisms: Homo sapiens
Protein: phosphorylase a
Inhibitors (-): (2R)-2-cyclohexyl-2-[[(3-[[(2,4,6-trimethylphenyl)carbamoyl]amino]naphthalen-2-yl)carbonyl]amino]propanoic acid (potent in vitro inhibition, reduced inhibition of CYP2C9 and good pharmacokinetic properties); (2S)-cyclohexyl[[(3-[[(2,4,6-trimethylphenyl)carbamoyl]amino]naphthalen-2-yl)carbonyl]amino]ethanoic acid; (2S)-cyclopentyl[[(3-[[(2,4,6-trimethylphenyl)carbamoyl]amino]naphthalen-2-yl)carbonyl]amino]ethanoic acid; 1-[[(3-[[(2,4,6-trimethylphenyl)carbamoyl]amino]naphthalen-2-yl)carbonyl]amino]cyclodecanecarboxylic acid; 1-[[(3-[[(2,4,6-trimethylphenyl)carbamoyl]amino]naphthalen-2-yl)carbonyl]amino]cyclooctanecarboxylic acid (potent in vitro inhibition, reduced inhibition of CYP2C9 and good pharmacokinetic properties)
IC50: 0.000005 mM for 1-[[(3-[[(2,4,6-trimethylphenyl)carbamoyl]amino]naphthalen-2-yl)carbonyl]amino]cyclooctanecarboxylic acid; 0.000006 mM for (2S)-cyclohexyl[[(3-[[(2,4,6-trimethylphenyl)carbamoyl]amino]naphthalen-2-yl)carbonyl]amino]ethanoic acid; 0.00001 mM for (2R)-2-cyclohexyl-2-[[(3-[[(2,4,6-trimethylphenyl)carbamoyl]amino]naphthalen-2-yl)carbonyl]amino]propanoic acid; 0.000014 mM for (2S)-cyclopentyl[[(3-[[(2,4,6-trimethylphenyl)carbamoyl]amino]naphthalen-2-yl)carbonyl]amino]ethanoic acid; 0.000014 mM for 1-[[(3-[[(2,4,6-trimethylphenyl)carbamoyl]amino]naphthalen-2-yl)carbonyl]amino]cyclodecanecarboxylic acid
Source tissue: liver

Onda, K.; Shiraki, R.; Ogiyama, T.; Yokoyama, K.; Momose, K.; Katayama, N.; Orita, M.; Yamaguchi, T.; Furutani, M.; Hamada, N.; Takeuchi, M.; Okada, M.; Ohta, M.; Tsukamoto, S. Design, synthesis, and pharmacological evaluation of N-bicyclo-5-chloro-1H-indole-2-carboxamide derivatives as potent glycogen phosphorylase inhibitors (2008), Bioorg. Med. Chem., 16, 10001-10012.
Organisms: Homo sapiens, Mus musculus
Protein: phosphorylase a [Homo sapiens]
Inhibitors (-): 5-chloro-N-(1,3,6,6-tetrafluoro-(R)-5-hydroxy-5,6,7,8-tetrahydronaphthalen-2-yl)-1H-indole-2-carboxamide (docking study. Hydrophobic residues, such as Phe53, Pro188, and Gly186, around the two aliphatic fluorine atoms suggest that the lipophilic contact among them is an important driver of activity increases. Hydrophobic residues Leu39 and Lys191 are close to one of the aromatic fluorine atoms) [Homo sapiens]; 5-chloro-N-(1,6,6-trifluoro-5-hydroxy-5,6,7,8-tetrahydronaphthalen-2-yl)-1H-indole-2-carboxamide [Homo sapiens]; 5-chloro-N-(1-hydroxy-2,3-dihydro-1H-inden-5-yl)-1H-indole-2-carboxamide [Homo sapiens]; 5-chloro-N-(3,6,6-trifluoro-5-hydroxy-5,6,7,8-tetrahydronaphthalen-2-yl)-1H-indole-2-carboxamide [Homo sapiens]; 5-chloro-N-(5-hydroxy-5,6,7,8-tetrahydronaphthalen-2-yl)-1H-indole-2-carboxamide [Homo sapiens]; 5-chloro-N-(6,6-difluoro-5-hydroxy-5,6,7,8-tetrahydronaphthalen-2-yl)-1H-indole-2-carboxamide [Homo sapiens]
IC50: 0.00002 mM for 5-chloro-N-(1,3,6,6-tetrafluoro-(R)-5-hydroxy-5,6,7,8-tetrahydronaphthalen-2-yl)-1H-indole-2-carboxamide [Homo sapiens]; 0.000048 mM for 5-chloro-N-(1,6,6-trifluoro-5-hydroxy-5,6,7,8-tetrahydronaphthalen-2-yl)-1H-indole-2-carboxamide [Homo sapiens]; 0.000063 mM for 5-chloro-N-(3,6,6-trifluoro-5-hydroxy-5,6,7,8-tetrahydronaphthalen-2-yl)-1H-indole-2-carboxamide [Homo sapiens]; 0.000068 mM for 5-chloro-N-(6,6-difluoro-5-hydroxy-5,6,7,8-tetrahydronaphthalen-2-yl)-1H-indole-2-carboxamide [Homo sapiens]; 0.00032 mM for 5-chloro-N-(5-hydroxy-5,6,7,8-tetrahydronaphthalen-2-yl)-1H-indole-2-carboxamide [Homo sapiens]; 0.00044 mM for 5-chloro-N-(1-hydroxy-2,3-dihydro-1H-inden-5-yl)-1H-indole-2-carboxamide [Homo sapiens]
Source tissue: hepatocyte (primary culture) [Mus musculus, Homo sapiens]; liver [Mus musculus, Homo sapiens]

Onda, K.; Suzuki, T.; Shiraki, R.; Yonetoku, Y.; Negoro, K.; Momose, K.; Katayama, N.; Orita, M.; Yamaguchi, T.; Ohta, M.; Tsukamoto, S. Synthesis of 5-chloro-N-aryl-1H-indole-2-carboxamide derivatives as inhibitors of human liver glycogen phosphorylase a (2008), Bioorg. Med. Chem., 16, 5452-5464.
Organisms: Homo sapiens, Mus musculus
Protein: PYGL (P06737) (phosphorylase a) [Homo sapiens]
Inhibitors (-): 5-chloro-N-[2-chloro-4-(1,2-dihydroxyethyl)-phenyl]-1H-indole-2-carboxamide [Homo sapiens]; 5-chloro-N-[4-(1,2-dihydroxyethyl)-3-(trifluoromethyl)phenyl]-1H-indole-2-carboxamide [Homo sapiens]; 5-chloro-N-[4-(1,2-dihydroxyethyl)phenyl]-1H-indole-2-carboxamide (crystallization data) [Homo sapiens]; 5-chloro-N-[4-(1,2-dihydroxyethyl)phenyl]-1H-indole-2-carboxamide (inhibitor shows oral hypoglycemic activity in diabetic db/db mice) [Mus musculus]; 5-chloro-N-[4-(2-hydroxyethyl)phenyl]-1H-indole-2-carboxamide [Homo sapiens]; 5-chloro-N-[5-(1,2-dihydroxyethyl)pyrazin-2-yl]-1H-indole-2-carboxamide [Homo sapiens]; 5-chloro-N-[5-(1,2-dihydroxyethyl)pyridin-2-yl]-1H-indole-2-carboxamide [Homo sapiens]; CP-320626 [Homo sapiens]
IC50: 0.00025 mM for 5-chloro-N-[5-(1,2-dihydroxyethyl)pyridin-2-yl]-1H-indole-2-carboxamide (pH 6.8, 22C) [Homo sapiens]; 0.00034 mM for 5-chloro-N-[4-(1,2-dihydroxyethyl)-3-(trifluoromethyl)phenyl]-1H-indole-2-carboxamide (pH 6.8, 22C) [Homo sapiens]; 0.00042 mM for 5-chloro-N-[2-chloro-4-(1,2-dihydroxyethyl)-phenyl]-1H-indole-2-carboxamide (pH 6.8, 22C) [Homo sapiens]; 0.00044 mM for 5-chloro-N-[5-(1,2-dihydroxyethyl)pyrazin-2-yl]-1H-indole-2-carboxamide (pH 6.8, 22C) [Homo sapiens]; 0.0009 mM for 5-chloro-N-[4-(1,2-dihydroxyethyl)phenyl]-1H-indole-2-carboxamide (pH 6.8, 22C) [Homo sapiens]; 0.00092 mM for CP-320626 (pH 6.8, 22C) [Homo sapiens]; 0.0012 mM for 5-chloro-N-[4-(2-hydroxyethyl)phenyl]-1H-indole-2-carboxamide (pH 6.8, 22C) [Homo sapiens]
Source tissue: liver [Mus musculus, Homo sapiens]
Crystal structure: in complexwith inhibitor 5-chloro-N-[4-(1,2-dihydroxyethyl)phenyl]-1H-indole-2-carboxamide, inhibitor binds to a solvent cavity at the dimer interface, with the two hydroxyl groups making favorable electrostatic interactions with the enzyme [Homo sapiens]

Onda, K.; Shiraki, R.; Yonetoku, Y.; Momose, K.; Katayama, N.; Orita, M.; Yamaguchi, T.; Ohta, M.; Tsukamoto, S. Synthesis and pharmacological evaluation of bis-3-(3,4-dichlorophenyl)acrylamide derivatives as glycogen phosphorylase inhibitors (2008), Bioorg. Med. Chem., 16, 8627-8634.
Organisms: Homo sapiens
Protein: PYGL (P06737)
Substrates and products: glycogen + phosphate <=> glycogen + alpha-D-glucose 1-phosphate
Inhibitors (-): (2E,2'E)-N,N'-(oxydiethane-2,1-diyl)bis[3-(3,4-dichlorophenyl)acrylamide]; (2E,2'E)-N,N'-(thiodiethane-2,1-diyl)bis[3-(3,4-dichlorophenyl)acrylamide]; (2E,2'E)-N,N'-butane-1,4-diylbis[3-(3,4-dichlorophenyl)-acrylamide]; (2E,2'E)-N,N'-pentane-1,5-diylbis[3-(3,4-dichlorophenyl)acrylamide] (crystallization data)
IC50: 0.000012 mM for (2E,2'E)-N,N'-(thiodiethane-2,1-diyl)bis[3-(3,4-dichlorophenyl)acrylamide] (pH 6.8, 22°C, presence of glucose); 0.000023 mM for (2E,2'E)-N,N'-pentane-1,5-diylbis[3-(3,4-dichlorophenyl)acrylamide] (pH 6.8, 22°C, presence of glucose); 0.000026 mM for (2E,2'E)-N,N'-(oxydiethane-2,1-diyl)bis[3-(3,4-dichlorophenyl)acrylamide] (pH 6.8, 22°C, presence of glucose); 0.000043 mM for (2E,2'E)-N,N'-butane-1,4-diylbis[3-(3,4-dichlorophenyl)-acrylamide] (pH 6.8, 22°C, presence of glucose); 0.00026 mM for (2E,2'E)-N,N'-pentane-1,5-diylbis[3-(3,4-dichlorophenyl)acrylamide] (pH 6.8, 22°C); 0.00042 mM for (2E,2'E)-N,N'-butane-1,4-diylbis[3-(3,4-dichlorophenyl)-acrylamide] (pH 6.8, 22°C); 0.00043 mM for (2E,2'E)-N,N'-(oxydiethane-2,1-diyl)bis[3-(3,4-dichlorophenyl)acrylamide] (pH 6.8, 22°C); 0.00045 mM for (2E,2'E)-N,N'-(thiodiethane-2,1-diyl)bis[3-(3,4-dichlorophenyl)acrylamide] (pH 6.8, 22°C)
Crystal structure: in complex with inhibitor (2E,2'E)-N,N'-pentane-1,5-diylbis[3-(3,4-dichlorophenyl)acrylamide]. Inhibitor is bound at the dimer interface site, the 3,4-dichlorophenyl moiety interacts hydroühobically with the enzyme

Karis, N.D.; Loughlin, W.A.; Jenkins, I.D.; Healy, P.C. Glycogen phosphorylase inhibitory effects of 2-oxo-1,2-dihydropyridin-3-yl amide derivatives (2009), Bioorg. Med. Chem., 17, 4724-4733.
Organisms: Oryctolagus cuniculus
Protein: glycogen phosphorylase a
Substrates and products: glycogen + phosphate -> glycogen + alpha-D-glucose 1-phosphate
Inhibitors (-): 2-[3'-(benzylamino)-2'-oxopyridin-1'(2H)-yl]-N-(3'',4''-dichlorobenzyl)acetamide; N-benzyl-2-[3'-(benzylamino)-2'-oxopyridin-1'(2H)-yl]acetamide
IC50: 0.0063 mM for 2-[3'-(benzylamino)-2'-oxopyridin-1'(2H)-yl]-N-(3'',4''-dichlorobenzyl)acetamide (pH 7.2, 22°C); 0.0342 mM for N-benzyl-2-[3'-(benzylamino)-2'-oxopyridin-1'(2H)-yl]acetamide (pH 7.2, 22°C)
Source tissue: commercial preparation

Toth, M.; Kun, S.; Bokor, E.; Benltifa, M.; Tallec, G.; Vidal, S.; Docsa, T.; Gergely, P.; Somsak, L.; Praly, J.P. Synthesis and structure-activity relationships of C-glycosylated oxadiazoles as inhibitors of glycogen phosphorylase (2009), Bioorg. Med. Chem., 17, 4773-4785.
Organisms: Oryctolagus cuniculus
Protein: phosphorylase b
Inhibitors (-): 5-(beta-D-glucopyranosyl)-3-(2-naphthyl)-1,2,4-oxadiazole; 5-(beta-D-glucopyranosyl)-3-(4-methylphenyl)-1,2,4-oxadiazole
Ki: 0.0088 mM for 5-(beta-D-glucopyranosyl)-3-(4-methylphenyl)-1,2,4-oxadiazole; 0.0116 mM for 5-(beta-D-glucopyranosyl)-3-(2-naphthyl)-1,2,4-oxadiazole
Source tissue: muscle

Nagy, V.; Benltifa, M.; Vidal, S.; Berzsenyi, E.; Teilhet, C.; Czifrak, K.; Batta, G.; Docsa, T.; Gergely, P.; Somsak, L.; Praly, J.P. Glucose-based spiro-heterocycles as potent inhibitors of glycogen phosphorylase (2009), Bioorg. Med. Chem., 17, 5696-5707.
Organisms: Oryctolagus cuniculus
Protein: phosphorylase b
Inhibitors (-): (1S)-1,5-anhydro-D-glucitol-spiro[1.5]-3-(2-naphthyl)-1,4,2-oxathiazole; (1S)-1,5-anhydro-D-glucitol-spiro[1.5]-3-(4-methoxyphenyl)-1,4,2-oxathiazole
Ki: 0.00016 mM for (1S)-1,5-anhydro-D-glucitol-spiro[1.5]-3-(2-naphthyl)-1,4,2-oxathiazole; 0.0082 mM for (1S)-1,5-anhydro-D-glucitol-spiro[1.5]-3-(4-methoxyphenyl)-1,4,2-oxathiazole
Source tissue: skeletal muscle

Zhang, L.; Li, H.; Zhu, Q.; Liu, J.; Chen, L.; Leng, Y.; Jiang, H.; Liu, H. Benzamide derivatives as dual-action hypoglycemic agents that inhibit glycogen phosphorylase and activate glucokinase (2009), Bioorg. Med. Chem., 17, 7301-7312.
Organisms: Oryctolagus cuniculus
Protein: PYGM (P00489) (phosphorylase a)
Inhibitors (-): 2-amino-4-fluoro-5-(1-methyl-1H-imidazol-2-ylsulfanyl)-N-(3-trifluoromethyl-phenyl)-benzamide (simultaneous inhibition of glycogen phosphorylase and activation of glucokinase); 2-amino-4-fluoro-N-(3-fluoro-phenyl)-5-(1-methyl-1H-imidazol-2-ylsulfanyl)-benzamide (simultaneous inhibition of glycogen phosphorylase and activation of glucokinase); 2-amino-4-fluoro-N-(4-methoxy-phenyl)-5-(1-methyl-1H-imidazol-2-ylsulfanyl)-benzamide (simultaneous inhibition of glycogen phosphorylase and activation of glucokinase); 2-amino-N-(3-amino-phenyl)-4-fluoro-5-(1-methyl-1H-imidazol-2-ylsulfanyl)-benzamide (simultaneous inhibition of glycogen phosphorylase and activation of glucokinase); 2-amino-N-(3-cyano-phenyl)-4-fluoro-5-(1-methyl-1H-imidazol-2-ylsulfanyl)-benzamide (simultaneous inhibition of glycogen phosphorylase and activation of glucokinase); N-(3-cyano-phenyl)-2-[4-(2-fluoro-phenyl)-piperazin-1-yl]-acetamide; N-(3-fluoro-phenyl)-2-[4-(2-fluoro-phenyl)-piperazin-1-yl]-acetamide
IC50: 0.00268 mM for 2-amino-N-(3-amino-phenyl)-4-fluoro-5-(1-methyl-1H-imidazol-2-ylsulfanyl)-benzamide; 0.00895 mM for 2-amino-4-fluoro-5-(1-methyl-1H-imidazol-2-ylsulfanyl)-N-(3-trifluoromethyl-phenyl)-benzamide; 0.00987 mM for 2-amino-N-(3-cyano-phenyl)-4-fluoro-5-(1-methyl-1H-imidazol-2-ylsulfanyl)-benzamide; 0.0125 mM for N-(3-cyano-phenyl)-2-[4-(2-fluoro-phenyl)-piperazin-1-yl]-acetamide; 0.0187 mM for N-(3-fluoro-phenyl)-2-[4-(2-fluoro-phenyl)-piperazin-1-yl]-acetamide; 0.0239 mM for 2-amino-4-fluoro-N-(4-methoxy-phenyl)-5-(1-methyl-1H-imidazol-2-ylsulfanyl)-benzamide; 0.0309 mM for 2-amino-4-fluoro-N-(3-fluoro-phenyl)-5-(1-methyl-1H-imidazol-2-ylsulfanyl)-benzamide
Source tissue: muscle